Deoxycholic Acid
Cavia porcellus, Comparative Toxicogenomics Database, MeSH D003840

Deoxycholic Acid results in increased activity of protein:
- ACHE (PMID 3697337)
